Protein: SYT6 (synaptotagmin 6)
Species: Homo sapiens
Database: PhosphoSitePlus regulatory sites
Protein type: Membrane protein, integral; Vesicle
UniProt: Q5T7P8

Modified sites with a known effect (3):
- T283 phosphorylation: DRKCKLQtRVHRKTL | domain C2 | function: activity, induced | PMID 16111671
- T417 phosphorylation: RRLKKKKtTIKKNTL | domain C2 | function: activity, induced | PMID 16111671
- T418 phosphorylation: RLKKKKTtIKKNTLN | domain C2 | function: activity, induced | PMID 16111671
